Candidate Homo sapiens genes, from OCR of the figure and alias matching: DAB1, CDK5, CDH2

Caption: Canoncial and non-canonical Reelin signaling. Alternative schemes of Reelin signaling are shown. Examples for the different concepts are discussed in the text. (A) The canonical signaling pathway involves direct binding of Reelin via its central fragment to apolipoprotein E receptor 2 (Apoer2) and very low density lipoprotein receptor (Vldlr), which induces tyrosine phosphorylation of Dab1. This leads to the modulation of downstream signaling effectors. In this model, recruitment of SFK by Reelin-binding coreceptors is not required. (B) Other transmembrane receptors can be indirectly activated by Reelin-Dab1 dependent signaling in an inside-out manner; here, the receptors function as downstream effectors of the canonical Reelin signaling cascade. (C) In this model, the recruitment of SFK requires Reelin-binding coreceptors in addition to the canonical Reelin receptors Apoer2 and Vldlr. Cadherin-related neuronal receptors (CNR) or ephrin B proteins have been suggested to represent such putative obligatory coreceptors (see text for details). (D) Non-canonical activation of Dab1 signaling has been reported; this can either involve other ligands than Reelin that signal via Apoer2 or Vldlr; alternative Reelin receptors, as depicted here; or transphosphorylation of Dab1 via receptor tyrosine kinases. Reelin can also bind to alternative receptors, e.g., via its aminoterminal fragment, and induce Dab1-independent signaling cascades. (E) Dab1-independent Reelin signaling via Apoer2 or Vldlr has been postulated, based on phenotypic differences between the respective mouse knockout models. Apoer2-or Vldlr-specific Reelin signaling events have been reported as well, which could involve as yet unidentified receptor-specific adapter proteins. (F) Downstream effectors of canonical Reelin signaling function as convergence points for various upstream regulators, allowing responsive cells to fine-tune their response to external and internal stimuli in a context-dependent manner.
Paper: Canonical and Non-canonical Reelin Signaling. Hans H. Bock, et al. Front Cell Neurosci. 2016;10:166. PMC4928174, F2
Pathway figure: Canoncial and non-canonical Reelin signaling
